# Escherichia coli O10 O-antigen
KEGG glycan G12717
Also called: (Fuc4NAcyl)1 (Gal)1 (GlcNAc)1 (LRha)2 (*)2

## Properties
- Composition: (Fuc4NAcyl)1 (Gal)1 (GlcNAc)1 (LRha)2 (*)2

## Classification
- O-antigens > Escherichia

## Comment
- D-Fuc4NAcyl is 4-amino-4,6-dideoxy-D-galactose, acylated with acetic acid (60%) or D-3-hydroxybutyric acid (40%)

## References
- Kenne L et al. Structural studies of the O-specific side-chains of the Escherichia coli O 10 lipopolysaccharide. Carbohydr Res 151:349-58 (1986) PMID:3533255
